Organism: Synechococcus elongatus PCC 7942
Source: RegPrecise 3
Regulator type: RNA regulatory element
Size: 2 genes in 1 operons
Method: comparative genomics reconstruction; positions are relative to the first gene's start codon

Regulated operons:
- rplJ-rplL. Element: TTGTAACTAAATAGC... at -183 (score 69.6). Genes: rplJ (Synpcc7942_0632): 50S ribosomal protein L10; rplL (Synpcc7942_0631): ribosomal protein L7/L12.

Regulon: L10_leader regulon
Biological process: Ribosome biogenesis
Regulator family: RF00557
Regulog: L10_leader - Cyanobacteria
